# Holyrine A <=> O-Demethyl-N-demethyl-staurosporine
KEGG reaction R11123

Equation:
Holyrine A <=> O-Demethyl-N-demethyl-staurosporine

Compounds:
* Holyrine A (C21127, C26H24N4O3)
* O-Demethyl-N-demethyl-staurosporine (C21128, C26H22N4O3)

Orthologs:
* cytochrome P450 StaN (staN, K20080)
